Non-autonomous regulation of ISC proliferation by enterocyte pyruvate metabolism
Regulation of Drosophila Intestinal Stem Cell Proliferation by Enterocyte Mitochondrial Pyruvate Metabolism. Dona R. Wisidagama, et al. G3 (Bethesda). 2019 Nov;9(11):3623-3630. PMC6829144, Figure 5

A model for the non-autonomous regulation of ISC proliferation by enterocyte pyruvate metabolism. A loss of the MPC in enterocytes results in increased lactate production by LDH, which activates the JNK stress signaling pathway and Upd3 expression. This secreted cytokine acts through the Dome receptor in ISCs to promote JAK/STAT signaling, resulting in up-regulation of Sox21a and Socs36E as well as stem cell proliferation. Note that this is a speculative model that is intended to summarize the conclusions from this study in the context of the well-established JNK/STAT stress response pathway in the intestine.

Candidate Drosophila melanogaster genes, from OCR of the figure and alias matching: dome, Sox21a, Socs36E, upd3
